MNXR145428: LDH_D1

Reaction: (R)-lactate + menaquinone-6 = pyruvate + menaquinol-6
Mass and charge balanced.

The same reaction in each source database:
- ModelSEED rxn10900 (LDH_D1; D-lactatedehydrogenase): D-Lactate + Menaquinone6 = Pyruvate + Menaquinol6
